Curated chemical-gene interactions, Comparative Toxicogenomics Database
Organism: Apolygus lucorum

The compound results in decreased expression of mRNA:
- HSC70 (PMID 25448821)

The compound results in decreased expression of protein:
- HSC70 (PMID 25448821)

Interactions in context:
- ACE-1 protein modified form affects the susceptibility to the compound (PMID 31846210)

Compound: Chlorpyrifos (MeSH D004390)
